yybP-ykoY regulon
Clostridium sp. SS2/1, RegPrecise 3

Regulator family: RF00080
Regulog: yybP-ykoY - Clostridiaceae
Regulator type: RNA regulatory element
Size: 2 genes in 2 operons
Method: comparative genomics reconstruction; positions are relative to the first gene's start codon

Regulated operons:
- COG1971. Element: AGATATTTCCGTGAG... at -197 (score 63.2). Genes: COG1971 (CLOSS21_00786): Putative membrane protein, COG1971.
- COG0530. Element: TCAATATTCCATGAG... at -184 (score 28.7). Genes: COG0530 (CLOSS21_00097): putative K+-dependent Na+/Ca+ exchanger.
